Flavonoid-Based Combination Therapies and Nano-Formulations: An Emerging Frontier in Breast Cancer Treatment
Flavonoid-Based Combination Therapies and Nano-Formulations: An Emerging Frontier in Breast Cancer Treatment. Priyanka Uniyal, et al. Pharmaceuticals (Basel). 2025 Oct;18(10). PMC12567519, F3

Molecular Targets of Flavonoids Within the PI3K/AKT/mTOR Pathway in Breast Cancer Cells

Possible Homo sapiens genes, matched automatically to the figure's text: KRAS, EGF, PTEN, TSC2, TSC1, RHEB
